cobalt sulfate
Danio rerio, Comparative Toxicogenomics Database, MeSH C026305

Cobalt sulfate results in increased expression of mRNA:
- ch25h, fthl28, fthl29, fthl31, mt2, slc4a1b (PMID 28806688)

Cobalt sulfate results in decreased expression of mRNA:
- cmpk2, nkx2.2a (PMID 28806688)
